CDKN2A: pathway-derived functional interactions
Reactome functional interaction network. Organism: Homo sapiens.

- CDKN2A acts on [activation] PIK3CA, PIK3R1.
- CDKN2A acts on [catalysis] SUMO1, SUMO2, SUMO3, UBE2I, WRN.
- CDKN2A acts on and is acted on by [activation, same complex, same reaction, shared input] CDK4, CDK6.
- CDKN2A acts on and is acted on by [activation, same complex, shared input] CCND3.
- CDKN2A inhibits (-) [inhibition] E2F1, E2F2, E2F3, HDAC1, RPS27A, RUNX3, TFDP1, UBA52, UBB, UBC.
- CDKN2A inhibits (-) and is acted on by [activation, inhibition, same complex, same reaction, shared input] EP300.
- CDKN2A inhibits (-) and is acted on by [activation, inhibition] AR.
- CDKN2A is acted on by [activation, inhibition, same complex, shared input] CCND1.
- CDKN2A is acted on by [activation, same complex, shared input] CCND2, FOXM1.
- CDKN2A is acted on by [expression control] CTBP2, SUZ12.
- CDKN2A is functionally linked, without direction, to [activation, inhibition, same complex, same reaction, shared input] MDM2.
- CDKN2A is functionally linked, without direction, to [activation, inhibition, same complex, shared input] TP63.
- CDKN2A is functionally linked, without direction, to [activation, inhibition] RB1.
- CDKN2A is functionally linked, without direction, to [same complex, same reaction, shared input] CREBBP, MDM4.
- CDKN2A is functionally linked, without direction, to [same complex, shared input] C1QBP, HIF1A, HUWE1, MAX, MYC.
- CDKN2A is inhibited by (-) [catalysis, inhibition, same complex, shared input] TP53.
- CDKN2A is inhibited by (-) [inhibition] TP73.